Text mining of the figure suggests these Homo sapiens genes: PTEN, DEPTOR, TSC1, TSC2

Caption: The PI3K/AKT/mTOR pathway in Cancer. After a growth factor binds to its receptor, the route activates Class I phosphoinositide 3-kinases. Receptor tyrosine kinases activate Class IA PI3K, while G-protein-coupled receptors activate Class IB. Both classes convert PIP2 into PIP3, which recruits and activates plasma membrane AKT. Activated AKT phosphorylates and suppresses TSC1/2, a negative regulator of mTORC1. This blockage activates mTORC1, a protein synthesis, cell metabolism, and growth master regulator. The mTORC1 complex boosts translation and cancer growth, proliferation, and survival. The mechanism also aids cancer migration and metastasis. The figure was created using the BioRender.com online commercial platform
Paper: A Comprehensive Review of Nanoparticle-Based Drug Delivery for Modulating PI3K/AKT/mTOR-Mediated Autophagy in Cancer. Md Ataur Rahman, et al. Int J Mol Sci. 2025 Mar;26(5). PMC11899884, F1
Pathway figure: PI3K/AKT/mTOR pathway in Cancer
